Pathway figure: Mechanistic pathway linking insulin resistance to MASLD via adiponectin-AMPK signaling
Paper: Pathophysiology, development, and mortality of major non-communicable diseases in metabolic dysfunction-associated steatotic liver disease: A comprehensive review. Minjeong Kang, et al. Int J Biol Sci. 2025;21(13). PMC12509686, F2

Caption: Mechanistic pathway linking insulin resistance to MASLD via adiponectin-AMPK signaling. Insulin resistance leads to decreased adiponectin levels, which suppresses AMPK activation in hepatocytes. This impairs ATP synthesis and enhances de novo lipogenesis, resulting in increased hepatic fat accumulation (fatty liver). Concurrently, hepatic insulin resistance disrupts glucose homeostasis, contributing to elevated blood glucose levels and further exacerbating metabolic dysfunction
